ModelSEED model template for Gram-negative bacteria, version 7. Each reaction is followed by the functional roles that bring it into a model.

NADPH + O2 + H+ + Anhydrotetracycline => H2O + NADP + 12-Dehydrotetracycline (rxn02851; conditional)
NADPH + 12-Dehydrotetracycline <=> NADP + Tetracycline (rxn03758; gapfilling)
NADPH + O2 + H+ + 6-Methylpretetramide => H2O + NADP + 4-Hydroxy-6-methylpretetramide (rxn14053; gapfilling)

The pathway above is Tetracycline biosynthesis.